Curated chemical-gene interactions, Comparative Toxicogenomics Database
Organism: organism not stated

Interactions in context:
- the compound binds to and results in decreased activity of OPRK1 protein (PMID 20232057)

Compound: 7-hydroxy-N-(1-((4-(3-hydroxyphenyl)-3,4-dimethyl-1-piperidinyl)methyl)-2-methylpropyl)-1,2,3,4-tetrahydro-3-isoquinolinecarboxamide (MeSH C433814)
